UPF3A (UPF3 regulator of nonsense transcripts homolog A (yeast))
Signalling relations curated in SPIKE. Organism: Homo sapiens.

- Interacts with: PIGT (IP) [PMID 16169070]; UPF1 (Y2H) [PMID 17145710]; NXF1 (IP) [PMID 16713569]